Regulon: MetJ regulon
Organism: Shewanella baltica OS155
Source: RegPrecise 3
Regulator type: Transcription factor
Regulation mode: repressor
Size: 19 genes in 15 operons
Method: comparative genomics reconstruction; positions are relative to the first gene's start codon
Biological process: Methionine biosynthesis; Methionine metabolism
Effector: S-adenosylmethionine
Regulator family: MetJ
Regulator locus tag: Sbal_3777
Regulog: MetJ - Shewanellaceae

Regulated operons:
Operon COG3126-metA
  Sites: GGGCGTAT-(0)-GGACATCT at -48 (score 5.7); GGACATCT-(0)-AGAAGTCT at -40 (score 6.6)
  COG3126 (Sbal_1492): Lipoprotein-related protein
  metA (Sbal_1493): Homoserine O-succinyltransferase (EC 2.3.1.46)
Operon metB-metL
  Sites: AGACGTCT-(0)-AAACGTCT at -102 (score 7.3); AGACGTCC-(0)-AGACATCT at -47 (score 7.2)
  metB (Sbal_3776): Cystathionine gamma-synthase (EC 2.5.1.48)
  metL (Sbal_3775): Aspartokinase (EC 2.7.2.4) / Homoserine dehydrogenase (EC 1.1.1.3)
Operon metK
  Site: AGCCGTCT-(0)-AGATGTAG at -59 (score 5.8)
  metK (Sbal_0826): S-adenosylmethionine synthetase (EC 2.5.1.6)
Operon metY
  Site: AGACTTCC-(0)-AGATGTCT at -100 (score 6.6)
  metY (Sbal_0916): O-acetylhomoserine sulfhydrylase (EC 2.5.1.49) / O-succinylhomoserine sulfhydrylase (EC 2.5.1.48)
Operon metR
  Sites: GGGCGTCT-(0)-GGACGTCT at -97 (score 6.3); GGACGTCT-(0)-AGAAGTTT at -89 (score 6.4)
  metR (Sbal_0666): Homocysteine-responsive transcriptional regulator of methionine metabolism, LysR family
Operon metH
  Site: ATACGTTT-(0)-AAATGTCC at -293 (score 5.7)
  metH (Sbal_3368): 5-methyltetrahydrofolate--homocysteine methyltransferase (EC 2.1.1.13)
Operon metJ
  Sites: AGATGTCT-(0)-GGACGTCT at -181 (score 7); GGACGTCT-(0)-AAATGTAC at -173 (score 6); AGACGTTT-(0)-AGACGTCT at -126 (score 7.3); AGACGTCT-(0)-GAACATAA at -118 (score 5.7)
  metJ (Sbal_3777): S-adenosylmethionine-responsive transcriptional repressor MetJ
Operon msrA
  Site: AGCCATCT-(0)-AGACTTCT at -29 (score 6.5)
  msrA (Sbal_4510): Peptide methionine sulfoxide reductase MsrA (EC 1.8.4.11)
Operon msrA
  Site: AGCCATCT-(0)-AGACTTCT at -29 (score 6.5)
  msrA (Sbal_2224): Peptide methionine sulfoxide reductase MsrA (EC 1.8.4.11)
Operon metF
  Sites: GGACATAT-(0)-AGACGTCC at -81 (score 6.4); AGACGTCC-(0)-AAACGTCC at -73 (score 6.8)
  metF (Sbal_3774): 5,10-methylenetetrahydrofolate reductase (EC 1.5.1.20)
Operon metT
  Sites: AAACATCT-(0)-AGACGTCT at -153 (score 7.1); AGACGTCT-(0)-AAATTGAC at -145 (score 5.3)
  metT (Sbal_0903): Methionine transporter MetT, NhaC antiporter family
Operon btuB
  Site: ATCCGTAT-(0)-AGACGTCT at -445 (score 6.2)
  btuB (Sbal_0663): TonB-dependent outer membrane transporter for vitamin B12
Operon pcbC-mdeA2
  Sites: GGAAGCCT-(0)-AGATGTCT at -134 (score 5.8); AGATGTCT-(0)-ATATATCC at -126 (score 5.9)
  pcbC (Sbal_0311): putative 2OG-Fe(II) oxygenase
  mdeA2 (Sbal_0312): Methionine gamma-lyase (EC 4.4.1.11)
Operon mmuM-mmuP
  Sites: AGCCATCT-(0)-AAACGTCT at -159 (score 6.6); AAACGTCT-(0)-AGATGGTT at -151 (score 6)
  mmuM (Sbal_3090): Homocysteine S-methyltransferase (EC 2.1.1.10)
  mmuP (Sbal_3089): S-methylmethionine transporter
Operon metE
  Sites: AAACTTCT-(0)-AGACGTCC at -127 (score 6.6); AGACGTCC-(0)-AGACGCCC at -119 (score 6.5)
  metE (Sbal_0667): 5-methyltetrahydropteroyltriglutamate--homocysteine methyltransferase (EC 2.1.1.14)
